# EBF3
Type: protein
Organism: Homo sapiens
Identifier: Q9H4W6
Protein name: Transcription factor COE3

Curated causal relations that act on it:
ARX (Homeobox protein ARX) represses the expression of EBF3 by transcriptional regulation (indirect).
  Evidence (PMID 19627984; Homo sapiens; Regulation of expression): Arx is sufficient to repress Ebf3 endogenous expression and that its silencing in Arx mutant tissues partially rescues tangential cell movement.